MNXR168193: reaction in the MetaNetX namespace

Reaction: (9Z)-octadecenoate (MNXM1364393) + 3-(9Z-octadecenoyl)-sn-glycerol (MNXM145734) + H(+) (MNXM1) = 2,3-di-(9Z)-octadecenoyl-sn-glycerol (MNXM145611) + H2O (WATER)
Mass and charge balanced.

The same reaction in each source database:
- Rhea 42604: 2,3-di-(9Z)-octadecenoyl-sn-glycerol + H2O = 3-(9Z-octadecenoyl)-sn-glycerol + (9Z)-octadecenoate + H(+)
